Oxidized-PrdC-Proteins (cpd36931) in ModelSEED biochemistry

formula C6H8N2O4R4SSe, charge 0; SMILES *N[C@H]1CS[Se]C[C@@H](C(=O)O*)N**OC1=O

Synonyms: a PrdC protein with a selenide-sulfide bridge

MetaCyc Oxidized-PrdC-Proteins

Formed in:
- NAD + Reduced-PrdC-Proteins <=> NADH + 2 H+ + Oxidized-PrdC-Proteins (rxn57775)
Consumed in:
- H+ + 5-Aminopentanoate + Oxidized-PrdC-Proteins <=> D-Proline + Reduced-PrdC-Proteins (rxn46383, EC 1.21.4.1)